Organism: Homo sapiens
Source: PhosphoSitePlus kinase-substrate dataset
Notation: residue and position, then seven residues on each side, with modifiable residues in lower case

Substrates (1):
- TIFA (TRAF interacting protein with forkhead associated domain): T9 tSFEDADtEEtVTCL (in vivo and in vitro)

Kinase: ALPK1 (alpha kinase 1)
